Curated chemical-gene interactions, Comparative Toxicogenomics Database
Organism: organism not stated

Effects on cell and tissue processes:
- PON1 protein promotes the reaction [the compound results in increased cellular response to DNA damage stimulus], in Hep G2 Cells (PMID 31209508)

Compound: angelica lactone (MeSH C019257)
